Relations of Homo sapiens TP53RK in HumanCyc, through Pathway Commons
The pairs below are inferred automatically from reactions and complexes. Any citations are for those, not for the pair itself.

TP53RK catalyses a step that follows the step catalysed by OGA [PMID 11788610].